MNXR122631: RXN-9080.c

Reaction: (6-hydroxy-indol-3-yl)acetyl-L-phenylalanine = Indole-3-acetyl-L-phenylalanine
Not balanced or not checked.

The same reaction in each source database:
- MetaCyc RXN-9080: (indol-3-yl)acetyl-L-phenylalanine => (6-hydroxy-indol-3-yl)acetyl-L-phenylalanine
- ModelSEED rxn25358 (RXN-9080.c): IAA-Phe = 6-OH-IAA-Phe
